Left side:
- a quinone [1,4-benzoquinones]: CHEBI:132124; formula C6O2R4, charge 0; SMILES [1*]C1=C([2*])C(=O)C([3*])=C([4*])C1=O
- NADH [NADH(2−)]: CHEBI:57945; formula C21H27N7O14P2, charge -2; SMILES NC(=O)C1=CN([C@@H]2O[C@H](COP(=O)([O-])OP(=O)([O-])OC[C@H]3O[C@@H](n4cnc5c(N)ncnc54)[C@H](O)[C@@H]3O)[C@@H](O)[C@H]2O)C=CC1
- 5 x H(+) [hydron] (inside): CHEBI:15378; formula H, charge 1; SMILES [H+]
Right side:
- a quinol [hydroquinones]: CHEBI:24646; formula C6H2O2R4, charge 0; SMILES [1*]c1c([2*])c(O)c([3*])c([4*])c1O
- NAD(+) [NAD(1−)]: CHEBI:57540; formula C21H26N7O14P2, charge -1; SMILES NC(=O)c1ccc[n+]([C@@H]2O[C@H](COP(=O)([O-])OP(=O)([O-])OC[C@H]3O[C@@H](n4cnc5c(N)ncnc54)[C@H](O)[C@@H]3O)[C@@H](O)[C@H]2O)c1
- 4 x H(+) [hydron] (outside): CHEBI:15378; formula H, charge 1; SMILES [H+]
Reaction SMILES (left to right): [1*]C1=C([2*])C(=O)C([3*])=C([4*])C1=O.NC(=O)C1=CN([C@@H]2O[C@H](COP(=O)([O-])OP(=O)([O-])OC[C@H]3O[C@@H](N4C=NC5=C4N=CN=C5N)[C@H](O)[C@@H]3O)[C@@H](O)[C@H]2O)C=CC1.[H+].[H+].[H+].[H+].[H+]>>[1*]C1=C(O)C([4*])=C([3*])C(O)=C1[2*].NC(=O)C1=CC=C[N+]([C@@H]2O[C@H](COP(=O)([O-])OP(=O)([O-])OC[C@H]3O[C@@H](N4C=NC5=C4N=CN=C5N)[C@H](O)[C@@H]3O)[C@@H](O)[C@H]2O)=C1.[H+].[H+].[H+].[H+]
Status: approved, transport across a membrane, chemically balanced.

- Geobacter metallireducens (strain ATCC 53774 / DSM 7210 / GS-15): nuoA2, NADH-quinone oxidoreductase subunit A 2 (Q39QA7; by sequence model); nuoB, NADH-quinone oxidoreductase subunit B (Q39QA8; by sequence model); nuoC, NADH-quinone oxidoreductase subunit C (Q39QA9; by sequence model); nuoD, NADH-quinone oxidoreductase subunit D (Q39QB0; by sequence model); nuoH2, NADH-quinone oxidoreductase subunit H 2 (Q39QB4; by sequence model); nuoI2, NADH-quinone oxidoreductase subunit I 2 (Q39QB5; by sequence model); nuoK2, NADH-quinone oxidoreductase subunit K 2 (Q39QB7; by sequence model); nuoN, NADH-quinone oxidoreductase subunit N (Q39ZA5; by sequence model); nuoK1, NADH-quinone oxidoreductase subunit K 1 (Q39ZB0; by sequence model); nuoI1, NADH-quinone oxidoreductase subunit I 1 (Q39ZB4; by sequence model); nuoH1, NADH-quinone oxidoreductase subunit H 1 (Q39ZB6; by sequence model); nuoBCD, NADH-quinone oxidoreductase subunit B/C/D (Q39ZC4); nuoA1, NADH-quinone oxidoreductase subunit A 1 (Q39ZC5; by sequence model)
- Geobacter sp. (strain M21): nuoK2, NADH-quinone oxidoreductase subunit K 2 (C6E8M5; by sequence model); nuoB, NADH-quinone oxidoreductase subunit B (C6E8N4; by sequence model); nuoK1, NADH-quinone oxidoreductase subunit K 1 (C6E8U8; by sequence model)
- Geobacter sulfurreducens (strain ATCC 51573 / DSM 12127 / PCA): nuoA2, NADH-quinone oxidoreductase subunit A 2 (Q746S3; by sequence model); nuoBCD, NADH-quinone oxidoreductase subunit B/C/D (Q746S4); nuoH2, NADH-quinone oxidoreductase subunit H 2 (Q746T2; by sequence model); nuoI2, NADH-quinone oxidoreductase subunit I 2 (Q746T4; by sequence model); nuoK2, NADH-quinone oxidoreductase subunit K 2 (Q746T6; by sequence model); nuoK1, NADH-quinone oxidoreductase subunit K 1 (Q74G98; by sequence model); nuoI1, NADH-quinone oxidoreductase subunit I 1 (Q74GA0; by sequence model); nuoH1, NADH-quinone oxidoreductase subunit H 1 (Q74GA1; by sequence model); nuoD, NADH-quinone oxidoreductase subunit D (Q74GA5; by sequence model); nuoC, NADH-quinone oxidoreductase subunit C (Q74GA6; by sequence model); nuoB, NADH-quinone oxidoreductase subunit B (Q74GA7; by sequence model); nuoA1, NADH-quinone oxidoreductase subunit A 1 (Q74GA8; by sequence model)
- Geotalea daltonii (strain DSM 22248 / JCM 15807 / FRC-32) (Geobacter daltonii): nuoB, NADH-quinone oxidoreductase subunit B (B9LZL8; by sequence model); nuoK1, NADH-quinone oxidoreductase subunit K 1 (B9LZM7; by sequence model); nuoK2, NADH-quinone oxidoreductase subunit K 2 (B9M3Y9; by sequence model)
- Geotalea uraniireducens (strain Rf4) (Geobacter uraniireducens): nuoK2, NADH-quinone oxidoreductase subunit K 2 (A5G9A9; by sequence model); nuoD, NADH-quinone oxidoreductase subunit D (A5G9B6; by sequence model); nuoC, NADH-quinone oxidoreductase subunit C (A5G9B7; by sequence model); nuoB, NADH-quinone oxidoreductase subunit B (A5G9B8; by sequence model); nuoA2, NADH-quinone oxidoreductase subunit A 2 (A5G9B9; by sequence model); nuoBCD, NADH-quinone oxidoreductase subunit B/C/D (A5GCZ4); nuoA1, NADH-quinone oxidoreductase subunit A 1 (A5GCZ5; by sequence model); nuoK1, NADH-quinone oxidoreductase subunit K 1 (A5GD03; by sequence model); nuoN, NADH-quinone oxidoreductase subunit N (A5GD16; by sequence model)
- Gillisella ampelina (strain ATCC BAA-846 / DSM 112012 / S4) (Agrobacterium vitis): nuoB, NADH-quinone oxidoreductase subunit B (B9JVE6; by sequence model); nuoC, NADH-quinone oxidoreductase subunit C (B9JVE7; by sequence model); nuoH, NADH-quinone oxidoreductase subunit H (B9JVF3; by sequence model); nuoI, NADH-quinone oxidoreductase subunit I (B9JVF4; by sequence model)
- Gluconacetobacter diazotrophicus (strain ATCC 49037 / DSM 5601 / CCUG 37298 / CIP 103539 / LMG 7603 / PAl5): nuoK, NADH-quinone oxidoreductase subunit K (A9HN78; by sequence model); nuoC, NADH-quinone oxidoreductase subunit C/D (A9HN95; by sequence model); nuoB1, NADH-quinone oxidoreductase subunit B 1 (A9HN98; by sequence model); nuoA, NADH-quinone oxidoreductase subunit A (A9HNA0; by sequence model); nuoN, NADH-quinone oxidoreductase subunit N (A9HRS3; by sequence model); nuoD, NADH-quinone oxidoreductase subunit D (A9HRT9; by sequence model); nuoB2, NADH-quinone oxidoreductase subunit B 2 (A9HRU3; by sequence model)
- Granulibacter bethesdensis (strain ATCC BAA-1260 / CGDNIH1): nuoB, NADH-quinone oxidoreductase subunit B (Q0BSK3; by sequence model); nuoD, NADH-quinone oxidoreductase subunit D (Q0BSK5; by sequence model); nuoH, NADH-quinone oxidoreductase subunit H (Q0BSK9; by sequence model); nuoI, NADH-quinone oxidoreductase subunit I (Q0BSL0; by sequence model); nuoK, NADH-quinone oxidoreductase subunit K (Q0BSL2; by sequence model); nuoN, NADH-quinone oxidoreductase subunit N (Q0BSL5; by sequence model)
- Haloferax volcanii (strain ATCC 29605 / DSM 3757 / JCM 8879 / NBRC 14742 / NCIMB 2012 / VKM B-1768 / DS2) (Halobacterium volcanii): nuoCD, NADH-quinone oxidoreductase subunit C/D (D4GVF7)
- Halorhodospira halophila (strain DSM 244 / SL1) (Ectothiorhodospira halophila (strain DSM 244 / SL1)): nuoN, NADH-quinone oxidoreductase subunit N (A1WXV4; by sequence model); nuoI, NADH-quinone oxidoreductase subunit I (A1WXV9; by sequence model); nuoH, NADH-quinone oxidoreductase subunit H (A1WXW0; by sequence model); nuoD, NADH-quinone oxidoreductase subunit D (A1WXW4; by sequence model); nuoC, NADH-quinone oxidoreductase subunit C (A1WXW5; by sequence model); nuoB, NADH-quinone oxidoreductase subunit B (A1WXW6; by sequence model)
- Hamiltonella defensa subsp. Acyrthosiphon pisum (strain 5AT): nuoN, NADH-quinone oxidoreductase subunit N (C4K3W3; by sequence model); nuoK, NADH-quinone oxidoreductase subunit K (C4K6N1; by sequence model)
- Helicobacter acinonychis (strain Sheeba): nuoB, NADH-quinone oxidoreductase subunit B (Q17Z53; by sequence model); nuoD, NADH-quinone oxidoreductase subunit D (Q17Z55; by sequence model); nuoH, NADH-quinone oxidoreductase subunit H (Q17Z59; by sequence model); nuoI, NADH-quinone oxidoreductase subunit I (Q17Z60; by sequence model); nuoK, NADH-quinone oxidoreductase subunit K (Q17Z62; by sequence model); nuoN, NADH-quinone oxidoreductase subunit N (Q17Z65; by sequence model)
- Helicobacter hepaticus (strain ATCC 51449 / 3B1): nuoB, NADH-quinone oxidoreductase subunit B (Q7VFS3; by sequence model); nuoD, NADH-quinone oxidoreductase subunit D (Q7VFS5; by sequence model); nuoH, NADH-quinone oxidoreductase subunit H (Q7VFS9; by sequence model); nuoI, NADH-quinone oxidoreductase subunit I (Q7VFT0; by sequence model); nuoK, NADH-quinone oxidoreductase subunit K (Q7VFT2; by sequence model); nuoN, NADH-quinone oxidoreductase subunit N (Q7VFT5; by sequence model)
- Helicobacter pylori (strain ATCC 700392 / 26695) (Campylobacter pylori): nuoB, NADH-quinone oxidoreductase subunit B (O25851; by sequence model); nuoD, NADH-quinone oxidoreductase subunit D (O25853; by sequence model); nuoH, NADH-quinone oxidoreductase subunit H (O25857; by sequence model); nuoI, NADH-quinone oxidoreductase subunit I (O25858; by sequence model); nuoK, NADH-quinone oxidoreductase subunit K (O25860; by sequence model)
- Helicobacter pylori (strain B38): nuoK, NADH-quinone oxidoreductase subunit K (C7C0H5; by sequence model)
- Helicobacter pylori (strain DSM 105292 / G27): nuoB, NADH-quinone oxidoreductase subunit B (B5Z8Q6; by sequence model); nuoD, NADH-quinone oxidoreductase subunit D (B5Z8Q8; by sequence model); nuoH, NADH-quinone oxidoreductase subunit H (B5Z8R2; by sequence model); nuoI, NADH-quinone oxidoreductase subunit I (B5Z8R3; by sequence model); nuoK, NADH-quinone oxidoreductase subunit K (B5Z8R5; by sequence model)
- Helicobacter pylori (strain HPAG1): nuoK, NADH-quinone oxidoreductase subunit K (Q1CRZ1; by sequence model); nuoI, NADH-quinone oxidoreductase subunit I (Q1CRZ3; by sequence model); nuoH, NADH-quinone oxidoreductase subunit H (Q1CRZ4; by sequence model); nuoD, NADH-quinone oxidoreductase subunit D (Q1CRZ8; by sequence model); nuoB, NADH-quinone oxidoreductase subunit B (Q1CS00; by sequence model)
- Helicobacter pylori (strain J99 / ATCC 700824) (Campylobacter pylori J99): nuoK, NADH-quinone oxidoreductase subunit K (Q9ZJV7; by sequence model); nuoI, NADH-quinone oxidoreductase subunit I (Q9ZJV9; by sequence model); nuoH, NADH-quinone oxidoreductase subunit H (Q9ZJW0; by sequence model); nuoD, NADH-quinone oxidoreductase subunit D (Q9ZJW4; by sequence model); nuoB, NADH-quinone oxidoreductase subunit B (Q9ZJW6; by sequence model)
- Helicobacter pylori (strain P12): nuoB, NADH-quinone oxidoreductase subunit B (B6JNA1; by sequence model); nuoD, NADH-quinone oxidoreductase subunit D (B6JNA3; by sequence model); nuoH, NADH-quinone oxidoreductase subunit H (B6JNA7; by sequence model); nuoI, NADH-quinone oxidoreductase subunit I (B6JNA8; by sequence model); nuoK, NADH-quinone oxidoreductase subunit K (B6JNB0; by sequence model)
- Helicobacter pylori (strain Shi470): nuoB, NADH-quinone oxidoreductase subunit B (B2UV25; by sequence model); nuoD, NADH-quinone oxidoreductase subunit D (B2UV27; by sequence model); nuoH, NADH-quinone oxidoreductase subunit H (B2UV31; by sequence model); nuoI, NADH-quinone oxidoreductase subunit I (B2UV32; by sequence model); nuoK, NADH-quinone oxidoreductase subunit K (B2UV34; by sequence model)
- Heliobacterium modesticaldum (strain ATCC 51547 / Ice1): nuoA, NADH-quinone oxidoreductase subunit A (B0TH77; by sequence model); nuoB, NADH-quinone oxidoreductase subunit B (B0TH78; by sequence model); nuoD, NADH-quinone oxidoreductase subunit D (B0TH80; by sequence model); nuoN, NADH-quinone oxidoreductase subunit N (B0TH87; by sequence model)
- Herminiimonas arsenicoxydans: nuoN, NADH-quinone oxidoreductase subunit N (A4G631; by sequence model); nuoI, NADH-quinone oxidoreductase subunit I (A4G636; by sequence model); nuoH, NADH-quinone oxidoreductase subunit H (A4G637; by sequence model); nuoD, NADH-quinone oxidoreductase subunit D (A4G641; by sequence model); nuoC, NADH-quinone oxidoreductase subunit C (A4G642; by sequence model); nuoB, NADH-quinone oxidoreductase subunit B (A4G643; by sequence model)
- Herpetosiphon aurantiacus (strain ATCC 23779 / DSM 785 / 114-95): nuoA, NADH-quinone oxidoreductase subunit A (A9B477; by sequence model); nuoB2, NADH-quinone oxidoreductase subunit B 2 (A9B478; by sequence model); nuoD2, NADH-quinone oxidoreductase subunit D 2 (A9B480; by sequence model); nuoN2, NADH-quinone oxidoreductase subunit N 2 (A9B488; by sequence model); nuoB1, NADH-quinone oxidoreductase subunit B 1 (A9B4Z5; by sequence model); nuoC, NADH-quinone oxidoreductase subunit C (A9B4Z6; by sequence model); nuoD1, NADH-quinone oxidoreductase subunit D 1 (A9B4Z7; by sequence model); nuoN1, NADH-quinone oxidoreductase subunit N 1 (A9B6Y0; by sequence model); nuoK, NADH-quinone oxidoreductase subunit K (A9B6Y3; by sequence model)
- Hirschia baltica (strain ATCC 49814 / DSM 5838 / IFAM 1418): nuoN, NADH-quinone oxidoreductase subunit N (C6XJX0; by sequence model)
- Hydrogenobaculum sp. (strain Y04AAS1): nuoB, NADH-quinone oxidoreductase subunit B (B4U8H3; by sequence model); nuoN1, NADH-quinone oxidoreductase subunit N 1 (B4U8I1; by sequence model); nuoC, NADH-quinone oxidoreductase subunit C/D (B4U8I3); nuoK, NADH-quinone oxidoreductase subunit K (B4U8I7; by sequence model); nuoN2, NADH-quinone oxidoreductase subunit N 2 (B4U8J0; by sequence model)
- Hydrogenovibrio crunogenus (strain DSM 25203 / XCL-2) (Thiomicrospira crunogena): nuoN, NADH-quinone oxidoreductase subunit N (Q31HE7; by sequence model); nuoI, NADH-quinone oxidoreductase subunit I (Q31HF2; by sequence model); nuoH, NADH-quinone oxidoreductase subunit H (Q31HF3; by sequence model); nuoD, NADH-quinone oxidoreductase subunit D (Q31HF7; by sequence model); nuoC, NADH-quinone oxidoreductase subunit C (Q31HF8; by sequence model); nuoB, NADH-quinone oxidoreductase subunit B (Q31HF9; by sequence model)
- Hyphomonas neptunium (strain ATCC 15444): nuoN, NADH-quinone oxidoreductase subunit N (Q0C1D1; by sequence model); nuoI, NADH-quinone oxidoreductase subunit I (Q0C1D6; by sequence model); nuoH, NADH-quinone oxidoreductase subunit H (Q0C1D7; by sequence model); nuoD, NADH-quinone oxidoreductase subunit D (Q0C1E4; by sequence model); nuoC, NADH-quinone oxidoreductase subunit C (Q0C1E5; by sequence model); nuoB, NADH-quinone oxidoreductase subunit B (Q0C1E6; by sequence model)
- Jannaschia sp. (strain CCS1): nuoN, NADH-quinone oxidoreductase subunit N (Q28T49; by sequence model); nuoI, NADH-quinone oxidoreductase subunit I (Q28T58; by sequence model); nuoH, NADH-quinone oxidoreductase subunit H (Q28T60; by sequence model); nuoD, NADH-quinone oxidoreductase subunit D (Q28T72; by sequence model); nuoC, NADH-quinone oxidoreductase subunit C (Q28T74; by sequence model); nuoB, NADH-quinone oxidoreductase subunit B (Q28T75; by sequence model)
- Janthinobacterium sp. (strain Marseille) (Minibacterium massiliensis): nuoB, NADH-quinone oxidoreductase subunit B (A6SY06; by sequence model); nuoC, NADH-quinone oxidoreductase subunit C (A6SY07; by sequence model); nuoD, NADH-quinone oxidoreductase subunit D (A6SY08; by sequence model); nuoH, NADH-quinone oxidoreductase subunit H (A6SY12; by sequence model)
- Klebsiella pneumoniae subsp. pneumoniae (strain ATCC 700721 / MGH 78578): nuoN, NADH-quinone oxidoreductase subunit N (A6TBW2; by sequence model); nuoK, NADH-quinone oxidoreductase subunit K (A6TBW5; by sequence model); nuoH, NADH-quinone oxidoreductase subunit H (A6TBW8; by sequence model); nuoC, NADH-quinone oxidoreductase subunit C/D (A6TBX2; by sequence model); nuoB, NADH-quinone oxidoreductase subunit B (A6TBX3; by sequence model); nuoA, NADH-quinone oxidoreductase subunit A (A6TBX4; by sequence model)
- Klebsiella variicola (strain 342) (Klebsiella pneumoniae): nuoB, NADH-quinone oxidoreductase subunit B (B5XNV5; by sequence model); nuoC, NADH-quinone oxidoreductase subunit C/D (B5XNV6; by sequence model); nuoH, NADH-quinone oxidoreductase subunit H (B5XNW0; by sequence model); nuoK, NADH-quinone oxidoreductase subunit K (B5XNW3; by sequence model); nuoN, NADH-quinone oxidoreductase subunit N (B5XNW6; by sequence model)
- Koribacter versatilis (strain Ellin345): nuoB2, NADH-quinone oxidoreductase subunit B 2 (Q1IL91; by sequence model); nuoB1, NADH-quinone oxidoreductase subunit B 1 (Q1IPE7; by sequence model); nuoI2, NADH-quinone oxidoreductase subunit I 2 (Q1IQK4; by sequence model); nuoD2, NADH-quinone oxidoreductase subunit D 2 (Q1IS35; by sequence model); nuoH2, NADH-quinone oxidoreductase subunit H 2 (Q1IS40; by sequence model); nuoK2, NADH-quinone oxidoreductase subunit K 2 (Q1IS42; by sequence model); nuoN2, NADH-quinone oxidoreductase subunit N 2 (Q1IS45; by sequence model); nuoN1, NADH-quinone oxidoreductase subunit N 1 (Q1IS52; by sequence model); nuoK1, NADH-quinone oxidoreductase subunit K 1 (Q1IS55; by sequence model); nuoI1, NADH-quinone oxidoreductase subunit I 1 (Q1IS57; by sequence model); nuoH1, NADH-quinone oxidoreductase subunit H 1 (Q1IS58; by sequence model); nuoD1, NADH-quinone oxidoreductase subunit D 1 (Q1IS59; by sequence model)
- Laribacter hongkongensis (strain HLHK9): nuoB, NADH-quinone oxidoreductase subunit B (C1DCA4; by sequence model); nuoC, NADH-quinone oxidoreductase subunit C (C1DCA5; by sequence model); nuoK, NADH-quinone oxidoreductase subunit K (C1DCB3; by sequence model); nuoN, NADH-quinone oxidoreductase subunit N (C1DCB6; by sequence model)
- Legionella pneumophila (strain Corby): nuoK, NADH-quinone oxidoreductase subunit K (A5IHV3; by sequence model); nuoI, NADH-quinone oxidoreductase subunit I (A5IHV5; by sequence model); nuoH, NADH-quinone oxidoreductase subunit H (A5IHV6; by sequence model); nuoD, NADH-quinone oxidoreductase subunit D (A5IHW0; by sequence model); nuoC, NADH-quinone oxidoreductase subunit C (A5IHW1; by sequence model); nuoB, NADH-quinone oxidoreductase subunit B (A5IHW2; by sequence model)
- Legionella pneumophila (strain Lens): nuoB, NADH-quinone oxidoreductase subunit B (Q5WT21; by sequence model); nuoC, NADH-quinone oxidoreductase subunit C (Q5WT22; by sequence model); nuoD, NADH-quinone oxidoreductase subunit D (Q5WT23; by sequence model); nuoH, NADH-quinone oxidoreductase subunit H (Q5WT27; by sequence model); nuoI, NADH-quinone oxidoreductase subunit I (Q5WT28; by sequence model); nuoK, NADH-quinone oxidoreductase subunit K (Q5WT30; by sequence model); nuoN, NADH-quinone oxidoreductase subunit N (Q5WT33; by sequence model)
- Legionella pneumophila (strain Paris): nuoB, NADH-quinone oxidoreductase subunit B (Q5X1A8; by sequence model); nuoC, NADH-quinone oxidoreductase subunit C (Q5X1A9; by sequence model); nuoD, NADH-quinone oxidoreductase subunit D (Q5X1B0; by sequence model); nuoH, NADH-quinone oxidoreductase subunit H (Q5X1B4; by sequence model); nuoI, NADH-quinone oxidoreductase subunit I (Q5X1B5; by sequence model); nuoK, NADH-quinone oxidoreductase subunit K (Q5X1B7; by sequence model)
- Legionella pneumophila subsp. pneumophila (strain Philadelphia 1 / ATCC 33152 / DSM 7513): nuoB, NADH-quinone oxidoreductase subunit B (Q5ZRT9; by sequence model); nuoC, NADH-quinone oxidoreductase subunit C (Q5ZRU0; by sequence model); nuoD, NADH-quinone oxidoreductase subunit D (Q5ZRU1; by sequence model); nuoH, NADH-quinone oxidoreductase subunit H (Q5ZRU5; by sequence model); nuoI, NADH-quinone oxidoreductase subunit I (Q5ZRU6; by sequence model); nuoK, NADH-quinone oxidoreductase subunit K (Q5ZRU8; by sequence model)
- Leptospira biflexa serovar Patoc (strain Patoc 1 / ATCC 23582 / Paris): nuoB, NADH-quinone oxidoreductase subunit B (B0SP83; by sequence model); nuoD, NADH-quinone oxidoreductase subunit D (B0SP85; by sequence model); nuoH, NADH-quinone oxidoreductase subunit H (B0SP88; by sequence model); nuoK, NADH-quinone oxidoreductase subunit K (B0SP90; by sequence model); nuoI, NADH-quinone oxidoreductase subunit I (B0SRH5; by sequence model)
- Leptospira biflexa serovar Patoc (strain Patoc 1 / Ames): nuoB, NADH-quinone oxidoreductase subunit B (B0SFT5; by sequence model); nuoD, NADH-quinone oxidoreductase subunit D (B0SFT7; by sequence model); nuoH, NADH-quinone oxidoreductase subunit H (B0SFU0; by sequence model); nuoK, NADH-quinone oxidoreductase subunit K (B0SFU2; by sequence model); nuoN, NADH-quinone oxidoreductase subunit N (B0SFU5; by sequence model); nuoI, NADH-quinone oxidoreductase subunit I (B0SHV5; by sequence model)
- Leptospira borgpetersenii serovar Hardjo-bovis (strain JB197): nuoK, NADH-quinone oxidoreductase subunit K (Q04V64; by sequence model); nuoH, NADH-quinone oxidoreductase subunit H (Q04V66; by sequence model); nuoD, NADH-quinone oxidoreductase subunit D (Q04V69; by sequence model); nuoB, NADH-quinone oxidoreductase subunit B (Q04V71; by sequence model); nuoI, NADH-quinone oxidoreductase subunit I (Q04W38; by sequence model)
- Leptospira borgpetersenii serovar Hardjo-bovis (strain L550): nuoI, NADH-quinone oxidoreductase subunit I (Q04XD4; by sequence model); nuoB, NADH-quinone oxidoreductase subunit B (Q04YA5; by sequence model); nuoD, NADH-quinone oxidoreductase subunit D (Q04YA7; by sequence model); nuoH, NADH-quinone oxidoreductase subunit H (Q04YB0; by sequence model); nuoK, NADH-quinone oxidoreductase subunit K (Q04YB2; by sequence model)
- Leptospira interrogans serogroup Icterohaemorrhagiae serovar Lai (strain 56601): nuoB, NADH-quinone oxidoreductase subunit B (Q8F7Q0; by sequence model); nuoD, NADH-quinone oxidoreductase subunit D (Q8F7Q2; by sequence model); nuoH, NADH-quinone oxidoreductase subunit H (Q8F7Q5; by sequence model); nuoK, NADH-quinone oxidoreductase subunit K (Q8F7Q7; by sequence model); nuoN, NADH-quinone oxidoreductase subunit N (Q8F7R0; by sequence model); nuoI, NADH-quinone oxidoreductase subunit I (Q8F9N0; by sequence model)
- Leptospira interrogans serogroup Icterohaemorrhagiae serovar copenhageni (strain Fiocruz L1-130): nuoK, NADH-quinone oxidoreductase subunit K (Q72NT0; by sequence model); nuoH, NADH-quinone oxidoreductase subunit H (Q72NT2; by sequence model); nuoD, NADH-quinone oxidoreductase subunit D (Q72NT5; by sequence model); nuoB, NADH-quinone oxidoreductase subunit B (Q72NT7; by sequence model); nuoI, NADH-quinone oxidoreductase subunit I (Q72VZ9; by sequence model)
- Leptothrix cholodnii (strain ATCC 51168 / LMG 8142 / SP-6) (Leptothrix discophora (strain SP-6)): nuoK, NADH-quinone oxidoreductase subunit K (B1XWB1; by sequence model); nuoA, NADH-quinone oxidoreductase subunit A (B1Y827; by sequence model); nuoB, NADH-quinone oxidoreductase subunit B (B1Y828; by sequence model); nuoC, NADH-quinone oxidoreductase subunit C (B1Y829; by sequence model); nuoD, NADH-quinone oxidoreductase subunit D (B1Y830; by sequence model)
- Magnetococcus marinus (strain ATCC BAA-1437 / JCM 17883 / MC-1): nuoN, NADH-quinone oxidoreductase subunit N (A0LDR4; by sequence model); nuoK, NADH-quinone oxidoreductase subunit K (A0LDR7; by sequence model); nuoI, NADH-quinone oxidoreductase subunit I (A0LDR9; by sequence model); nuoH, NADH-quinone oxidoreductase subunit H (A0LDS0; by sequence model); nuoD, NADH-quinone oxidoreductase subunit D (A0LDS4; by sequence model); nuoB, NADH-quinone oxidoreductase subunit B (A0LDS6; by sequence model)
- Maricaulis maris (strain MCS10) (Caulobacter maris): nuoN, NADH-quinone oxidoreductase subunit N (Q0APX7; by sequence model); nuoI, NADH-quinone oxidoreductase subunit I (Q0APY2; by sequence model); nuoH, NADH-quinone oxidoreductase subunit H (Q0APY3; by sequence model); nuoD, NADH-quinone oxidoreductase subunit D (Q0APY7; by sequence model); nuoC, NADH-quinone oxidoreductase subunit C (Q0APY8; by sequence model); nuoB, NADH-quinone oxidoreductase subunit B (Q0APY9; by sequence model)
- Mesorhizobium japonicum (strain LMG 29417 / CECT 9101 / MAFF 303099) (Mesorhizobium loti (strain MAFF 303099)): nuoB, NADH-quinone oxidoreductase subunit B (Q98KQ6; by sequence model); nuoC, NADH-quinone oxidoreductase subunit C (Q98KQ7; by sequence model); nuoD, NADH-quinone oxidoreductase subunit D (Q98KQ8; by sequence model); nuoH, NADH-quinone oxidoreductase subunit H (Q98KR3; by sequence model); nuoI, NADH-quinone oxidoreductase subunit I (Q98KR4; by sequence model); nuoK, NADH-quinone oxidoreductase subunit K (Q98KR6; by sequence model)
- Methylacidiphilum infernorum (isolate V4) (Methylokorus infernorum (strain V4)): nuoB, NADH-quinone oxidoreductase subunit B (B3DXN5; by sequence model); nuoD, NADH-quinone oxidoreductase subunit D (B3DXN7; by sequence model); nuoN, NADH-quinone oxidoreductase subunit N (B3DZT0; by sequence model); nuoK, NADH-quinone oxidoreductase subunit K (B3DZT3; by sequence model)
- Methylibium petroleiphilum (strain ATCC BAA-1232 / LMG 22953 / PM1): nuoB, NADH-quinone oxidoreductase subunit B (A2SFM7; by sequence model); nuoC, NADH-quinone oxidoreductase subunit C (A2SFM8; by sequence model); nuoD, NADH-quinone oxidoreductase subunit D (A2SFM9; by sequence model); nuoH, NADH-quinone oxidoreductase subunit H (A2SFN3; by sequence model); nuoI, NADH-quinone oxidoreductase subunit I (A2SFN4; by sequence model); nuoK, NADH-quinone oxidoreductase subunit K (A2SFN6; by sequence model)
- Methylobacillus flagellatus (strain ATCC 51484 / DSM 6875 / VKM B-1610 / KT): nuoB, NADH-quinone oxidoreductase subunit B (Q1GZL0; by sequence model); nuoC, NADH-quinone oxidoreductase subunit C (Q1GZL1; by sequence model); nuoD, NADH-quinone oxidoreductase subunit D (Q1GZL2; by sequence model); nuoH, NADH-quinone oxidoreductase subunit H (Q1GZL6; by sequence model); nuoI, NADH-quinone oxidoreductase subunit I (Q1GZL7; by sequence model)
- Methylobacterium nodulans (strain LMG 21967 / CNCM I-2342 / ORS 2060): nuoB, NADH-quinone oxidoreductase subunit B (B8IUU7; by sequence model); nuoI, NADH-quinone oxidoreductase subunit I (B8IUV4; by sequence model); nuoK, NADH-quinone oxidoreductase subunit K (B8IUV6; by sequence model); nuoN, NADH-quinone oxidoreductase subunit N (B8IUV9; by sequence model)
- Methylobacterium radiotolerans (strain ATCC 27329 / DSM 1819 / JCM 2831 / NBRC 15690 / NCIMB 10815 / 0-1): nuoI, NADH-quinone oxidoreductase subunit I (B1LUM8; by sequence model); nuoD, NADH-quinone oxidoreductase subunit D (B1LUN4; by sequence model); nuoC, NADH-quinone oxidoreductase subunit C (B1LUN5; by sequence model); nuoB, NADH-quinone oxidoreductase subunit B (B1LUN6; by sequence model)
- Methylobacterium sp. (strain 4-46): nuoB, NADH-quinone oxidoreductase subunit B (B0ULK5; by sequence model); nuoC, NADH-quinone oxidoreductase subunit C (B0ULK6; by sequence model); nuoD, NADH-quinone oxidoreductase subunit D (B0ULK7; by sequence model); nuoI, NADH-quinone oxidoreductase subunit I (B0ULL2; by sequence model); nuoK, NADH-quinone oxidoreductase subunit K (B0ULL4; by sequence model)
- Methylocella silvestris (strain DSM 15510 / CIP 108128 / LMG 27833 / NCIMB 13906 / BL2): nuoB, NADH-quinone oxidoreductase subunit B (B8EIL8; by sequence model); nuoI, NADH-quinone oxidoreductase subunit I (B8EIM5; by sequence model); nuoK, NADH-quinone oxidoreductase subunit K (B8EIM7; by sequence model)
- Methylococcus capsulatus (strain ATCC 33009 / NCIMB 11132 / Bath): nuoA, NADH-quinone oxidoreductase subunit A (Q608X7; by sequence model); nuoB, NADH-quinone oxidoreductase subunit B (Q608X8; by sequence model); nuoC, NADH-quinone oxidoreductase subunit C/D (Q608X9; by sequence model); nuoH, NADH-quinone oxidoreductase subunit H (Q608Y3; by sequence model); nuoI, NADH-quinone oxidoreductase subunit I (Q608Y4; by sequence model); nuoK, NADH-quinone oxidoreductase subunit K (Q608Y6; by sequence model); nuoN, NADH-quinone oxidoreductase subunit N (Q608Y9; by sequence model)
- Methylorubrum extorquens (strain CM4 / NCIMB 13688) (Methylobacterium extorquens): nuoI, NADH-quinone oxidoreductase subunit I (B7KQ58; by sequence model); nuoB, NADH-quinone oxidoreductase subunit B (B7KQ65; by sequence model)
- Methylorubrum extorquens (strain PA1) (Methylobacterium extorquens): nuoI, NADH-quinone oxidoreductase subunit I (A9W1M5; by sequence model); nuoD, NADH-quinone oxidoreductase subunit D (A9W1N0; by sequence model); nuoC, NADH-quinone oxidoreductase subunit C (A9W1N1; by sequence model); nuoB, NADH-quinone oxidoreductase subunit B (A9W1N2; by sequence model)
- Methylorubrum populi (strain ATCC BAA-705 / NCIMB 13946 / BJ001) (Methylobacterium populi): nuoI, NADH-quinone oxidoreductase subunit I (B1ZA38; by sequence model); nuoD, NADH-quinone oxidoreductase subunit D (B1ZA43; by sequence model); nuoC, NADH-quinone oxidoreductase subunit C (B1ZA44; by sequence model); nuoB, NADH-quinone oxidoreductase subunit B (B1ZA45; by sequence model)
- Methylotenera mobilis (strain JLW8 / ATCC BAA-1282 / DSM 17540): nuoK, NADH-quinone oxidoreductase subunit K (C6WX51; by sequence model)
- Methylovorus glucosotrophus (strain SIP3-4): nuoK, NADH-quinone oxidoreductase subunit K (C6XAJ7; by sequence model); nuoN, NADH-quinone oxidoreductase subunit N (C6XAK0; by sequence model)
- Moorella thermoacetica (strain ATCC 39073 / JCM 9320): nuoN, NADH-quinone oxidoreductase subunit N (Q2RJT7; by sequence model); nuoH, NADH-quinone oxidoreductase subunit H (Q2RJU3; by sequence model); nuoD, NADH-quinone oxidoreductase subunit D (Q2RJU4; by sequence model); nuoC, NADH-quinone oxidoreductase subunit C (Q2RJU5; by sequence model); nuoB, NADH-quinone oxidoreductase subunit B (Q2RJU6; by sequence model); nuoA, NADH-quinone oxidoreductase subunit A (Q2RJU7; by sequence model)
- Musicola paradisiaca (strain Ech703) (Dickeya paradisiaca) (Dickeya dadantii): nuoK, NADH-quinone oxidoreductase subunit K (C6C9P6; by sequence model)
- Mycobacterium avium (strain 104): nuoB, NADH-quinone oxidoreductase subunit B (A0QJU8; by sequence model); nuoC, NADH-quinone oxidoreductase subunit C (A0QJU9; by sequence model); nuoD, NADH-quinone oxidoreductase subunit D (A0QJV0; by sequence model); nuoH, NADH-quinone oxidoreductase subunit H (A0QJV4; by sequence model); nuoI, NADH-quinone oxidoreductase subunit I (A0QJV5; by sequence model); nuoK, NADH-quinone oxidoreductase subunit K (A0QJV7; by sequence model)
- Mycobacterium bovis (strain ATCC BAA-935 / AF2122/97): nuoN, NADH-quinone oxidoreductase subunit N (P0A5M1; by sequence model); nuoG, NADH-quinone oxidoreductase subunit G (P59962); nuoH, NADH-quinone oxidoreductase subunit H (P65562; by sequence model); nuoA, NADH-quinone oxidoreductase subunit A (P65564; by sequence model); nuoK, NADH-quinone oxidoreductase subunit K (P65566; by sequence model); nuoF, NADH-quinone oxidoreductase subunit F (P65568); nuoD, NADH-quinone oxidoreductase subunit D (P65570; by sequence model); nuoC, NADH-quinone oxidoreductase subunit C (P65572; by sequence model); nuoE, NADH-quinone oxidoreductase subunit E (P65574); nuoB, NADH-quinone oxidoreductase subunit B (P65576; by sequence model); nuoI, NADH-quinone oxidoreductase subunit I (Q7TX57; by sequence model)
- Mycobacterium bovis (strain BCG / Pasteur 1173P2): nuoB, NADH-quinone oxidoreductase subunit B (A1KNE2; by sequence model); nuoC, NADH-quinone oxidoreductase subunit C (A1KNE3; by sequence model); nuoD, NADH-quinone oxidoreductase subunit D (A1KNE4; by sequence model); nuoH, NADH-quinone oxidoreductase subunit H (A1KNE8; by sequence model); nuoI, NADH-quinone oxidoreductase subunit I (A1KNE9; by sequence model); nuoK, NADH-quinone oxidoreductase subunit K (A1KNF1; by sequence model)
- Mycobacterium bovis (strain BCG / Tokyo 172 / ATCC 35737 / TMC 1019): nuoB, NADH-quinone oxidoreductase subunit B (C1AGR3; by sequence model); nuoC, NADH-quinone oxidoreductase subunit C (C1AGR4; by sequence model); nuoH, NADH-quinone oxidoreductase subunit H (C1AGR9; by sequence model); nuoI, NADH-quinone oxidoreductase subunit I (C1AGS0; by sequence model); nuoK, NADH-quinone oxidoreductase subunit K (C1AGS2; by sequence model)
- Mycobacterium marinum (strain ATCC BAA-535 / M): nuoK, NADH-quinone oxidoreductase subunit K (B2HGD8; by sequence model); nuoI, NADH-quinone oxidoreductase subunit I (B2HGE0; by sequence model); nuoD, NADH-quinone oxidoreductase subunit D (B2HGE5; by sequence model); nuoC, NADH-quinone oxidoreductase subunit C (B2HGE6; by sequence model); nuoB, NADH-quinone oxidoreductase subunit B (B2HGE7; by sequence model)
- Mycobacterium sp. (strain JLS): nuoK, NADH-quinone oxidoreductase subunit K (A3PWR1; by sequence model); nuoI, NADH-quinone oxidoreductase subunit I (A3PWR3; by sequence model); nuoH, NADH-quinone oxidoreductase subunit H (A3PWR4; by sequence model); nuoD, NADH-quinone oxidoreductase subunit D (A3PWR8; by sequence model); nuoC, NADH-quinone oxidoreductase subunit C (A3PWR9; by sequence model); nuoB, NADH-quinone oxidoreductase subunit B (A3PWS0; by sequence model); nuoN, NADH-quinone oxidoreductase subunit N (A3Q537; by sequence model)
- Mycobacterium sp. (strain KMS): nuoK, NADH-quinone oxidoreductase subunit K (A1UD94; by sequence model); nuoI, NADH-quinone oxidoreductase subunit I (A1UD96; by sequence model); nuoH, NADH-quinone oxidoreductase subunit H (A1UD97; by sequence model); nuoD, NADH-quinone oxidoreductase subunit D (A1UDA1; by sequence model); nuoC, NADH-quinone oxidoreductase subunit C (A1UDA2; by sequence model)
- Mycobacterium sp. (strain MCS): nuoB, NADH-quinone oxidoreductase subunit B (Q1BBP4; by sequence model); nuoC, NADH-quinone oxidoreductase subunit C (Q1BBP5; by sequence model); nuoD, NADH-quinone oxidoreductase subunit D (Q1BBP6; by sequence model); nuoH, NADH-quinone oxidoreductase subunit H (Q1BBQ0; by sequence model); nuoI, NADH-quinone oxidoreductase subunit I (Q1BBQ1; by sequence model); nuoK, NADH-quinone oxidoreductase subunit K (Q1BBQ3; by sequence model)
- Mycobacterium tuberculosis (strain ATCC 25177 / H37Ra): nuoB, NADH-quinone oxidoreductase subunit B (A5U7G2; by sequence model); nuoC, NADH-quinone oxidoreductase subunit C (A5U7G3; by sequence model); nuoD, NADH-quinone oxidoreductase subunit D (A5U7G4; by sequence model); nuoH, NADH-quinone oxidoreductase subunit H (A5U7G8; by sequence model); nuoI, NADH-quinone oxidoreductase subunit I (A5U7G9; by sequence model); nuoK, NADH-quinone oxidoreductase subunit K (A5U7H1; by sequence model)
- Mycobacterium tuberculosis (strain ATCC 25618 / H37Rv): nuoE, NADH-quinone oxidoreductase subunit E (P9WIV5); nuoF, NADH-quinone oxidoreductase subunit F (P9WIV7); nuoG, NADH-quinone oxidoreductase subunit G (P9WIV9); nuoL, NADH-quinone oxidoreductase subunit L (P9WIW1); nuoM, NADH-quinone oxidoreductase subunit M (P9WIW5); nuoA, NADH-quinone oxidoreductase subunit A (P9WIW7; by sequence model); nuoN, NADH-quinone oxidoreductase subunit N (P9WIW9; by sequence model); nuoH, NADH-quinone oxidoreductase subunit H (P9WIX1; by sequence model); nuoK, NADH-quinone oxidoreductase subunit K (P9WIX3; by sequence model); nuoI, NADH-quinone oxidoreductase subunit I (P9WJG9; by sequence model); nuoB, NADH-quinone oxidoreductase subunit B (P9WJH1; by sequence model); nuoC, NADH-quinone oxidoreductase subunit C (P9WJH3; by sequence model); nuoD, NADH-quinone oxidoreductase subunit D (P9WJH5; by sequence model)
- Mycobacterium tuberculosis (strain CDC 1551 / Oshkosh): nuoE, NADH-quinone oxidoreductase subunit E (P9WIV4); nuoF, NADH-quinone oxidoreductase subunit F (P9WIV6); nuoG, NADH-quinone oxidoreductase subunit G (P9WIV8); nuoL, NADH-quinone oxidoreductase subunit L (P9WIW0); nuoM, NADH-quinone oxidoreductase subunit M (P9WIW4); nuoA, NADH-quinone oxidoreductase subunit A (P9WIW6; by sequence model); nuoN, NADH-quinone oxidoreductase subunit N (P9WIW8; by sequence model); nuoH, NADH-quinone oxidoreductase subunit H (P9WIX0; by sequence model); nuoK, NADH-quinone oxidoreductase subunit K (P9WIX2; by sequence model); nuoI, NADH-quinone oxidoreductase subunit I (P9WJG8; by sequence model); nuoB, NADH-quinone oxidoreductase subunit B (P9WJH0; by sequence model); nuoC, NADH-quinone oxidoreductase subunit C (P9WJH2; by sequence model); nuoD, NADH-quinone oxidoreductase subunit D (P9WJH4; by sequence model)
- Mycobacterium ulcerans (strain Agy99): nuoB, NADH-quinone oxidoreductase subunit B (A0PR39; by sequence model); nuoC, NADH-quinone oxidoreductase subunit C (A0PR40; by sequence model); nuoD, NADH-quinone oxidoreductase subunit D (A0PR41; by sequence model); nuoH, NADH-quinone oxidoreductase subunit H (A0PR45; by sequence model); nuoI, NADH-quinone oxidoreductase subunit I (A0PR46; by sequence model); nuoK, NADH-quinone oxidoreductase subunit K (A0PR48; by sequence model)
- Mycobacteroides abscessus (strain ATCC 19977 / DSM 44196 / CCUG 20993 / CIP 104536 / JCM 13569 / NCTC 13031 / TMC 1543 / L948) (Mycobacterium abscessus): nuoN, NADH-quinone oxidoreductase subunit N (B1MAF7; by sequence model); nuoB, NADH-quinone oxidoreductase subunit B (B1MPG5; by sequence model); nuoC, NADH-quinone oxidoreductase subunit C (B1MPG6; by sequence model); nuoD, NADH-quinone oxidoreductase subunit D (B1MPG7; by sequence model); nuoK, NADH-quinone oxidoreductase subunit K (B1MPH4; by sequence model)

These participants make up RHEA:57888: a quinone + NADH + 5 H(+)(in) = a quinol + NAD(+) + 4 H(+)(out)
General form of 1 reaction(s):
- a ubiquinone + NADH + 5 H(+)(in) = a ubiquinol + NAD(+) + 4 H(+)(out) (RHEA:29091) (part 4 of 7)
